# BIN1 (bridging integrator 1)

Organism: Homo sapiens
Source: CollecTRI2
Regulator class: other regulator or complex
Content: signed links from curated resources and from text mining of abstracts (ExTRI2); counts in brackets are statements of an increase or a decrease

Targets with no sign in the literature, given a positive sign by the database's default rules (1):
- MYC (MYC proto-oncogene, bHLH transcription factor): TRRUST; PMID 9797456
